aspartate kinase / homoserine dehydrogenase

Organism: Saccharomyces cerevisiae S288C

Subunits:
Aspartokinase (HOM3, UniProt P10869), 2 copies, EC 2.7.2.4
Aspartokinase (HOM3, UniProt P10869), 4 copies, EC 2.7.2.4

Reactions catalysed:
L-Aspartate-semialdehyde + Hydrogen Ion + NADPH => NADP + L-Homoserine